CD40 ligand (CD40LG, UniProt P29965)

Organism: Homo sapiens

Regulation
CD40 ligand activates (+) Tumor necrosis factor receptor superfamily member 5
CD40 ligand activates (+) [Tumor necrosis factor receptor superfamily member 5:TNF receptor-associated factor 3:TNF receptor-associated factor 6]

Function
Release of soluble CD40L from platelets is partially regulated by GP IIb/IIIa, actin polymerization, and an matrix metalloproteinases (MMP) inhibitor-sensitive pathway